Reaction: diphosphate + an L-tyrosyl-[tRNATyr] + AMP = ATP + L-tyrosine + a tRNATyr
Not balanced or not checked.
Compounds:
- diphosphate (MNXM11; chebi:33019), HO7P2, charge -3, SMILES [H]OP(=O)([O-])OP(=O)([O-])[O-]
- an L-tyrosyl-[tRNATyr] (MNXM16655; metacycM:Charged-TYR-tRNAs), C37H44N12O23P3*, charge -2, SMILES [*]OP(=O)([O-])OC[C@H]1O[C@@H](N2C=CC(N)=NC2=O)[C@H](O)[C@@H]1OP(=O)([O-])OC[C@H]1O[C@@H](N2C=CC(N)=NC2=O)[C@H](O)[C@@H]1OP(=O)([O-])OC[C@H]1O[C@@H](N2C=NC3=C(N)N=CN=C32)[C@H](OC(=O)[C@@H]([NH3+])CC2=CC=C(O)C=C2)[C@@H]1O
- AMP (MNXM728294; chebi:456215), C10H12N5O7P, charge -2, SMILES NC1=NC=NC2=C1N=CN2[C@@H]1O[C@H](COP(=O)([O-])[O-])[C@@H](O)[C@H]1O
- ATP (MNXM3; chebi:30616), C10H12N5O13P3, charge -4, SMILES NC1=NC=NC2=C1N=CN2[C@@H]1O[C@H](COP(=O)([O-])OP(=O)([O-])OP(=O)([O-])[O-])[C@@H](O)[C@H]1O
- L-tyrosine (MNXM76; chebi:58315), C9H11NO3, charge 0, SMILES [NH3+][C@@H](CC1=CC=C(O)C=C1)C(=O)[O-]
- a tRNATyr (MNXM90668; metacycM:TYR-tRNAs), C28H34N11O21P3*, charge -3, SMILES [*]OP(=O)([O-])OC[C@H]1O[C@@H](N2C=CC(N)=NC2=O)[C@H](O)[C@@H]1OP(=O)([O-])OC[C@H]1O[C@@H](N2C=CC(N)=NC2=O)[C@H](O)[C@@H]1OP(=O)([O-])OC[C@H]1O[C@@H](N2C=NC3=C(N)N=CN=C32)[C@H](O)[C@@H]1O

The same reaction in each source database:
- MetaCyc: a tRNATyr + L-tyrosine + ATP => an L-tyrosyl-[tRNATyr] + diphosphate + AMP

Names: tyrosine--tRNA ligase
EC numbers: 6.1.1.1 (tyrosine--tRNA ligase)
Source identifiers: MetaCyc TYROSINE--TRNA-LIGASE-RXN
MetaNetX MNXR124080
